Pathway: protein lipoylation via endogenous pathway
Organism: Brucella suis (strain ATCC 23445 / NCTC 10510)

Class: Protein modification

Sub-pathway: protein N(6)-(lipoyl)lysine from octanoyl-[acyl-carrier-protein]
Step 2 of 2: Lipoyl synthase, gene lipA (BSUIS_A1173), UniProt B0CGS4, EC 2.8.1.8
  [[Fe-S] cluster scaffold protein carrying a second [4Fe-4S](2+) cluster] + N(6)-octanoyl-L-lysyl-[protein] + 2 oxidized [2Fe-2S]-[ferredoxin] + 2 S-adenosyl-L-methionine + 4 H(+) = [[Fe-S] cluster scaffold protein] + N(6)-[(R)-dihydrolipoyl]-L-lysyl-[protein] + 4 Fe(3+) + 2 hydrogen sulfide + 2 5'-deoxyadenosine + 2 L-methionine + 2 reduced [2Fe-2S]-[ferredoxin] [RHEA:16585]
  Cofactors: [4Fe-4S] cluster
  Location: Cytoplasm
  Evidence for the pathway: by sequence model
